Complex: SCF(TIR1) ubiquitin ligase complex, variant CUL2-RBX1A-ASK15
Organism: Arabidopsis thaliana
Complex Portal accession: CPX-1571
Also called: CRL1 complex; Cullin-RING Ligase 1 complex; Cullin-RING ubiquitin Ligase 1 complex; Cullin-Really Interesting New Gene E3 Ligase 1; Cullin-RING E3 ubiquitin ligase 1; SCF-TIR1 ubiquitin-ligase complex
Assembly: Heterotetramer

SCF-TIR1 is a member of the SCF (Skp1-Cullin-F-box) E3 ubiquitin ligase family, which catalyse the last step of ubiquitination cascade, promoting transfer of ubiquitin from an E2 enzyme to form a covalent bond with a substrate lysine. It perceives auxin signal and degrades Aux/IAA transcription repressors.

Properties: CUL2 is elongated and functions as a scaffold in the complex. ASK15 binds to the N-terminal region of CUL2 and acts as an adapter recruiting the F-box protein TIR1 which binds to indole-3-acetic acid (IAA) and the substrate, Aux/IAA transcription repressors. RBX1A binds to the C-terminal cullin-homology domain of CUL2 and recruits E2 enzyme. The leucine-rich repeat domain of TIR1 contains an inositol hexakisphosphate co-factor and recognizes auxin and the Aux/IAA polypeptide substrate through a single surface pocket. Anchored to the base of the TIR1 pocket, auxin binds to a partially promiscuous site. Docked on top of auxin, the Aux/IAA substrate peptide occupies the rest of the TIR1 pocket and completely encloses the hormone-binding site. By filling in a hydrophobic cavity at the protein interface, auxin enhances the TIR1-substrate interactions by acting as a molecular glue.

Gene Ontology: response to auxin (GO:0009733); SCF ubiquitin ligase complex (GO:0019005); auxin-activated signaling pathway (GO:0009734)

Components:
myo-inositol hexakisphosphate (CHEBI:17401), 1 copy
zinc(2+) (CHEBI:29105), 3 copies
ASK15 (SKP1-like protein 15, UniProt Q1PEL7), 1 copy
TIR1 (Protein TRANSPORT INHIBITOR RESPONSE 1, UniProt Q570C0), 1 copy
RBX1A (RING-box protein 1a, UniProt Q940X7), 1 copy
CUL2 (Cullin-2, UniProt Q9SRZ0), 1 copy

Ligands: indole-3-acetic acid (IAA) (CHEBI:16411)
EC: 2.3.2.27
Evidence: biological system reconstruction evidence based on inference from background scientific knowledge used in manual assertion (ECO:0005547)
References: PMID 17410169, PMID 21554755